Ligand: henatinib
Type: synthetic organic

Targets:
- kinase insert domain receptor [KDR] (inhibitor, inhibition, non-selective; pIC50 7.6; human; PMID 21028894)
- KIT proto-oncogene, receptor tyrosine kinase [KIT] (inhibitor, inhibition; pIC50 8.1; human; PMID 21028894)
- platelet derived growth factor receptor beta [PDGFRB] (inhibitor, inhibition; pIC50 8.0; human; PMID 21028894)